Organism: Homo sapiens
Source: DIANA-TarBase

Experimentally supported targets (114):
- FBXW11 (F-box and WD repeat domain containing 11)
- GDAP1 (ganglioside induced differentiation associated protein 1)
- GLCE (glucuronic acid epimerase)
- MYH10 (myosin heavy chain 10)
- SF3B1 (splicing factor 3b subunit 1)
- LHFPL6 (LHFPL tetraspan subfamily member 6)
- EXOC5 (exocyst complex component 5)
- CDKN1A (cyclin dependent kinase inhibitor 1A)
- ZNF891 (zinc finger protein 891)
- KSR1 (kinase suppressor of ras 1)
- DIDO1 (death inducer-obliterator 1)
- NEK6 (NIMA related kinase 6)
- RNF185 (ring finger protein 185)
- LY75 (lymphocyte antigen 75)
- CXCL12 (C-X-C motif chemokine ligand 12)
- ZNF397 (zinc finger protein 397)
- KLF6 (KLF transcription factor 6)
- STK3 (serine/threonine kinase 3)
- ADH5 (alcohol dehydrogenase 5 (class III), chi polypeptide)
- IVD (isovaleryl-CoA dehydrogenase)
- ARRDC3 (arrestin domain containing 3)
- RAB3B (RAB3B, member RAS oncogene family)
- ITCH (itchy E3 ubiquitin protein ligase)
- VCPIP1 (valosin containing protein interacting protein 1)
- ANO6 (anoctamin 6)
- VAMP3 (vesicle associated membrane protein 3)
- PPHLN1 (periphilin 1)
- GOLM2 (golgi membrane protein 2)
- CAV2 (caveolin 2)
- ULK2 (unc-51 like autophagy activating kinase 2)
- ZEB2 (zinc finger E-box binding homeobox 2)
- ENPP5 (ectonucleotide pyrophosphatase/phosphodiesterase family member 5)
- RAPGEF5 (Rap guanine nucleotide exchange factor 5)
- COG3 (component of oligomeric golgi complex 3)
- ANP32E (acidic nuclear phosphoprotein 32 family member E)
- ACP2 (acid phosphatase 2, lysosomal)
- ZNF385D (zinc finger protein 385D)
- TTC28 (tetratricopeptide repeat domain 28)
- ELP1 (elongator acetyltransferase complex subunit 1)
- YPEL5 (yippee like 5)
- DYNC1H1 (dynein cytoplasmic 1 heavy chain 1)
- ARRDC4 (arrestin domain containing 4)
- ITGB8 (integrin subunit beta 8)
- WNT5A (Wnt family member 5A)
- FNIP2 (folliculin interacting protein 2)
- ZNF512B (zinc finger protein 512B)
- SCD (stearoyl-CoA desaturase)
- LPGAT1 (lysophosphatidylglycerol acyltransferase 1)
- LPP (LIM domain containing preferred translocation partner in lipoma)
- SYNE1 (spectrin repeat containing nuclear envelope protein 1)
- OR1L3 (olfactory receptor family 1 subfamily L member 3)
- OGT (O-linked N-acetylglucosamine (GlcNAc) transferase)
- CCNG1 (cyclin G1)
- USP33 (ubiquitin specific peptidase 33)
- PDHA1 (pyruvate dehydrogenase E1 subunit alpha 1)
- SAR1A (secretion associated Ras related GTPase 1A)
- PDIK1L (PDLIM1 interacting kinase 1 like)
- RAB32 (RAB32, member RAS oncogene family)
- ACADSB (acyl-CoA dehydrogenase short/branched chain)
- TBC1D4 (TBC1 domain family member 4)
- MSH2 (mutS homolog 2)
- SNRPD1 (small nuclear ribonucleoprotein D1 polypeptide)
- ZNF518A (zinc finger protein 518A)
- ALG9 (ALG9 alpha-1,2-mannosyltransferase)
- CLASP2 (cytoplasmic linker associated protein 2)
- HTT (huntingtin)
- SETX (senataxin)
- FAT1 (FAT atypical cadherin 1)
- COG5 (component of oligomeric golgi complex 5)
- PSG5 (pregnancy specific beta-1-glycoprotein 5)
- SLC16A6 (solute carrier family 16 member 6)
- MNX1 (motor neuron and pancreas homeobox 1)
- NUP153 (nucleoporin 153)
- BRI3BP (BRI3 binding protein)
- KIF1B (kinesin family member 1B)
- STPG2 (sperm tail PG-rich repeat containing 2)
- ANKRD17 (ankyrin repeat domain 17)
- UBN2 (ubinuclein 2)
- FBXW7 (F-box and WD repeat domain containing 7)
- GNAQ (G protein subunit alpha q)
- ZSCAN30 (zinc finger and SCAN domain containing 30)
- STRN (striatin)
- TMC5 (transmembrane channel like 5)
- WNK1 (WNK lysine deficient protein kinase 1)
- CRYBG3 (crystallin beta-gamma domain containing 3)
- LIMA1 (LIM domain and actin binding 1)
- FAM220A (family with sequence similarity 220 member A)
- ZEB1 (zinc finger E-box binding homeobox 1)
- GGA2 (golgi associated, gamma adaptin ear containing, ARF binding protein 2)
- SORBS2 (sorbin and SH3 domain containing 2)
- SCOC (short coiled-coil protein)
- PABPC4 (poly(A) binding protein cytoplasmic 4)
- DUSP5 (dual specificity phosphatase 5)
- PTCH1 (patched 1)
- TTC3 (tetratricopeptide repeat domain 3)
- PPP3R1 (protein phosphatase 3 regulatory subunit B, alpha)
- MRPS31 (mitochondrial ribosomal protein S31)
- VKORC1L1 (vitamin K epoxide reductase complex subunit 1L1)
- PTEN (phosphatase and tensin homolog)
- ZCCHC3 (zinc finger CCHC-type containing 3)
- KIF17 (kinesin family member 17)
- TCF24 (transcription factor 24)
- CMTM6 (CKLF like MARVEL transmembrane domain containing 6)
- SEMA6A (semaphorin 6A)
- RANBP6 (RAN binding protein 6)
- SPTBN1 (spectrin beta, non-erythrocytic 1)
- EXTL2 (exostosin like glycosyltransferase 2)
- TMX4 (thioredoxin related transmembrane protein 4)
- RBPJ (recombination signal binding protein for immunoglobulin kappa J region)
- PCGF5 (polycomb group ring finger 5)
- ZNF248 (zinc finger protein 248)
- RNF7 (ring finger protein 7)
- JAZF1 (JAZF zinc finger 1)
- MACO1 (macoilin 1)

microRNA: hsa-miR-200a-3p
